Caption: Proposed mechanism of açaí in breast cancer. In the breast tumor microenvironment, the macrophages are essential promoting the angiogenesis process and inflammation because they lead to increases in the VEGF, VEGFR-2, COX-2 and PGE2 levels. Açaí acts in this pathway and reduces the number of activated macrophages resulting in the decrease of the signaling pathways and the levels of these genes, suppressing growth or reducing the size of breast tumor
Paper: Euterpe oleracea extract inhibits tumorigenesis effect of the chemical carcinogen DMBA in breast experimental cancer. Jéssica Alessandra-Perini, et al. BMC Complement Altern Med. 2018;18:116. PMC5879811, F6
Pathway figure: Proposed mechanism of açaí in breast cancer
